Operon: pyrH
Organism: Escherichia coli K-12 MG1655
Source: RegulonDB 14.5
Location: 191855-192580, forward strand
Promoter sequences: the transcription start is the capital letter

Genes in order:
1. pyrH (b0171): UMP kinase

Transcription units:
- pyrH, from promoter pyrHp (sigma70), start -43 from pyrH, sequence atcttgtaaattcagctaacccttgtggggctgcgctgaaaagcgacgtacaatgtcgctAgtattaattcatttcaatcg. Weak evidence.
